Reaction: Ceramide (homo sapiens) + NADPH = Dihydroceramide (homo sapiens) + NADP(+)
Not balanced or not checked.
Compounds:
- Ceramide (homo sapiens) (MNXM1103817; biggM:crm_hs), C19H36NO3*, charge 0, SMILES [*]C(=O)N[C@@H](CO)[C@H](O)/C=C/CCCCCCCCCCCCC
- NADPH (MNXM738702; chebi:57783), C21H26N7O17P3, charge -4, SMILES NC(=O)C1=CN([C@@H]2O[C@H](COP(=O)([O-])OP(=O)([O-])OC[C@H]3O[C@@H](N4C=NC5=C4N=CN=C5N)[C@H](OP(=O)([O-])[O-])[C@@H]3O)[C@@H](O)[C@H]2O)C=CC1
- Dihydroceramide (homo sapiens) (MNXM1108385; biggM:dhcrm_hs), C19H38NO3*, charge 0, SMILES [*]C(=O)N[C@@H](CO)[C@H](O)CCCCCCCCCCCCCCC
- NADP(+) (MNXM5; chebi:58349), C21H25N7O17P3, charge -3, SMILES NC(=O)C1=CC=C[N+]([C@@H]2O[C@H](COP(=O)([O-])OP(=O)([O-])OC[C@H]3O[C@@H](N4C=NC5=C4N=CN=C5N)[C@H](OP(=O)([O-])[O-])[C@@H]3O)[C@@H](O)[C@H]2O)=C1

The same reaction in each source database:
- BiGG: H+ + Nicotinamide adenine dinucleotide phosphate - reduced + Ceramide (homo sapiens) = Nicotinamide adenine dinucleotide phosphate + Dihydroceramide (homo sapiens)

Names: Dihydroceramide desaturase

Source identifiers: BiGG DHCRD1
MetaNetX MNXR97385
